Snph (MGI:MGI:2139270)
Organism: Mus musculus
Type: Gene Ontology causal activity model

Annotated activities:
- Snph acts causally upstream of or within negative regulation of endocytosis [sequence orthology: GO_REF:0000008]
- Snph acts causally upstream of or within vesicle fusion [sequence orthology: GO_REF:0000008]
Other statements:
- Snph (located in mitochondrion) [high throughput direct assay: PMID 18614015]